Curated chemical-gene interactions, Comparative Toxicogenomics Database
Organism: Bos taurus

Interactions in context:
- chromium mesoporphyrin inhibits the reaction [[cobaltous chloride results in increased expression of and results in increased activity of HMOX1 protein] which results in increased abundance of the compound] (PMID 19666846)
- [cobaltous chloride results in increased expression of and results in increased activity of HMOX1 protein] which results in increased abundance of the compound (PMID 19666846)
- Ditiocarb inhibits the reaction [[cobaltous chloride results in increased expression of and results in increased activity of HMOX1 protein] which results in increased abundance of the compound] (PMID 19666846)

Compound: Peroxides (MeSH D010545)
